Regulator: ANKRD11
Type: protein
Organism: Homo sapiens
Identifier: Q6UB99
Protein name: Ankyrin repeat domain-containing protein 11

Targets:
1. ANKRD11 up-regulates Dendritic_spine_morphogenesis (phenotype) (indirect). PMID 29274743
2. ANKRD11 up-regulates Neurite_outgrowth (phenotype) (indirect). PMID 29274743
3. ANKRD11 up-regulates the activity of TP53 by binding. PMID 18840648
4. ANKRD11 increases the expression of BDNF by transcriptional regulation. PMID 29274743
5. ANKRD11 increases the expression of CORO1B by transcriptional regulation. PMID 29274743
6. ANKRD11 increases the expression of GAP43 by transcriptional regulation. PMID 29274743
7. ANKRD11 increases the expression of NTRK2 by transcriptional regulation. PMID 29274743
8. ANKRD11 increases the expression of RAB13 by transcriptional regulation. PMID 29274743